Pathway figure: Outside-in and inside-out signal transduction in myofibroblastic activation
Paper: Signaling mechanisms of myofibroblastic activation: outside-in and inside-out. Joshua Zent, et al. Cell Physiol Biochem. 2018;49(3):848-868. PMC6611700, F1
Possible Homo sapiens genes, matched automatically to the figure's text: EDA, LAP, RHOA, SRF, SMAD3

Caption: Outside-in: Activated TGF-β1 (freed from LAP) binds to the TGF-βR complex stimulating intracellular signaling that promotes α-SMA production. In parallel, ECM-to-cell mechanical transduction through the integrin/focal adhesion (FA) pathway activates RhoA, leading to assembly of α-SMA stress fibers.Inside-out: TGF-β1-activated EDA-FN splicing increases the EDA-FN protein in the ECM; cell contraction executed by α-SMA stress fibers alters the LAP (gray) conformation via the integrin/LAP interaction releasing TGF-β1 (blue) from LAP.Positive feedback loops: 1. TGF-β1 stimulates the production of EDA-FN which in turn facilitates the ECM incorporation and activation of TGF-β1 via the LTBP-1/EDA-FN/integrin interaction network. 2. ECM-integrin mechano-transduction activates RhoA which enhances the assembly of α-SMA stress fibers that execute cell contraction and integrin mechano-transduction, further augmenting RhoA activation. 3. TGF-β1-stimulated stress fiber production ultimately enhances TGF-β1 release from the ECM via mechano-activation through the integrin/LAP interaction. 4. The assembly of G-actin (monomer α-SMA) into F-actin (stress fiber) allows for the escape of MRTF from G-actin sequestration in the cytosol and its nuclear translocation and SRF activation, which in turn propagates α-SMA and stress fiber production.Notes:1. Latent TGF-β forms SLC with the LAP “straight jacket”, where it is trapped; SLC and LTBP forms LLC.2. Green arrows indicate TGF-βR and integrin/FA mutual modulations.3. Activated RhoA promotes MRTF nuclear translocation by enhancing F-actin assembly while reducing G-actin in the cytosol.
